LRRC52 (Homo sapiens): relations recorded in Comparative Toxicogenomics Database
This database curates links between chemicals and genes. Its gene-to-gene pairs are inferred by rule, often only because both genes are linked to the same chemical, so the cited papers may not show a direct effect.

LRRC52 is affected by CGP 52608 [PMID 28238834]; Resveratrol [PMID 23557933].
LRRC52 is in a complex with RORA.